Causal activity model. Organism: Mus musculus.

1. activity of Mcemp1 [PMID 37041174]
   occurs in: cell surface [PMID 37041174]
2. activity of Mcemp1 [PMID 37041174]
   occurs in: lung [PMID 37041174]
3. activity of Mcemp1 [PMID 37041174]
   is causally upstream of or within protein phosphorylation [PMID 37041174]
4. activity of Mcemp1 [PMID 37041174]
   is causally upstream of or within step 5 (mast cell proliferation) [PMID 37041174]
5. mast cell proliferation
   occurs in: peritoneum [PMID 37041174]
6. activity of Mcemp1 [PMID 37041174]
   is causally upstream of or within Kit signaling pathway [PMID 37041174]
7. activity of Mcemp1 [PMID 37041174]
   is causally upstream of or within step 8 (cell growth) [PMID 37041174]
8. cell growth
   occurs in: mast cell [PMID 37041174]
9. activity of Mcemp1 [PMID 37041174]
   is causally upstream of or within step 10 (cell growth) [PMID 37041174]
10. cell growth
   occurs in: lung [PMID 37041174]
11. activity of Mcemp1 [PMID 37041174]
   is causally upstream of or within step 12 (inflammatory response) [PMID 37041174]
12. inflammatory response
   occurs in: lung [PMID 37041174]

Gene products: Mcemp1

Model: Mcemp1 mouse PMID:37041174